A KEGG ortholog group

[Functional classification]
* KEGG Orthology (KO) > Not Included in Pathway or Brite > Unclassified: metabolism > Enzymes with EC numbers
* Enzymes > 1. Oxidoreductases > 1.14  Acting on paired donors, with incorporation or reduction of molecular oxygen > 1.14.99  Miscellaneous > 1.14.99.56  this ortholog

The ortholog described above: lytic cellulose monooxygenase (C4-dehydrogenating)
KEGG ortholog K22032
EC: 1.14.99.56

[Cross-references]
* CAZy: AA9

[References]
* Beeson WT et al. Oxidative cleavage of cellulose by fungal copper-dependent polysaccharide monooxygenases. J Am Chem Soc 134:890-2 (2012) PMID:22188218
